Organism: Staphylococcus carnosus (strain TM300)

Sub-pathway: (S)-dihydroorotate from bicarbonate
Step 1 of 3: Carbamoyl phosphate synthase large chain, gene carB (Sca_0817), UniProt B9DPN2, EC 6.3.4.16, 6.3.5.5
  hydrogencarbonate + L-glutamine + 2 ATP + H2O = carbamoyl phosphate + L-glutamate + 2 ADP + phosphate + 2 H(+) [RHEA:18633]
  hydrogencarbonate + NH4(+) + 2 ATP = carbamoyl phosphate + 2 ADP + phosphate + 2 H(+) [RHEA:18029]
  Cofactors: Mg(2+), Mn(2+)
  Evidence for the pathway: by sequence model
Step 2 of 3: Aspartate carbamoyltransferase catalytic subunit, gene pyrB (Sca_0814), UniProt B9DPM9, EC 2.1.3.2
  carbamoyl phosphate + L-aspartate = N-carbamoyl-L-aspartate + phosphate + H(+) [RHEA:20013]
  Function: Catalyzes the condensation of carbamoyl phosphate and aspartate to form carbamoyl aspartate and inorganic phosphate, the committed step in the de novo pyrimidine nucleotide biosynthesis pathway.
  Evidence for the pathway: by sequence model

Sub-pathway: orotate from (S)-dihydroorotate (NAD(+) route)
Step 1 of 1: Dihydroorotate dehydrogenase B (NAD(+)), catalytic subunit, gene pyrD (Sca_0819), UniProt B9DPN4, EC 1.3.1.14
  (S)-dihydroorotate + NAD(+) = orotate + NADH + H(+) [RHEA:13513]
  Cofactors: FMN
  Location: Cytoplasm

Pathway: UMP biosynthesis via de novo pathway (pyrimidine metabolism) in Staphylococcus carnosus (strain TM300).
